SNAR-C3 (Homo sapiens): relations recorded in Comparative Toxicogenomics Database

SNAR-C3 is affected by malathion [PMID 37047231]; methylisothiazolinone [PMID 31629900].